Pathway: dimethylallyl diphosphate biosynthesis
Organism: Xanthomonas campestris pv. campestris (strain 8004)

Class: Isoprenoid biosynthesis

Sub-pathway: dimethylallyl diphosphate from (2E)-4-hydroxy-3-methylbutenyl diphosphate
Step 1 of 1: 4-hydroxy-3-methylbut-2-enyl diphosphate reductase, gene ispH (XC_3085), UniProt Q4US42, EC 1.17.7.4
  isopentenyl diphosphate + 2 oxidized [2Fe-2S]-[ferredoxin] + H2O = (2E)-4-hydroxy-3-methylbut-2-enyl diphosphate + 2 reduced [2Fe-2S]-[ferredoxin] + 2 H(+) [RHEA:24488]
  dimethylallyl diphosphate + 2 oxidized [2Fe-2S]-[ferredoxin] + H2O = (2E)-4-hydroxy-3-methylbut-2-enyl diphosphate + 2 reduced [2Fe-2S]-[ferredoxin] + 2 H(+) [RHEA:24825]
  Cofactors: [4Fe-4S] cluster
  Function: Catalyzes the conversion of 1-hydroxy-2-methyl-2-(E)-butenyl 4-diphosphate (HMBPP) into a mixture of isopentenyl diphosphate (IPP) and dimethylallyl diphosphate (DMAPP). Acts in the terminal step of the DOXP/MEP pathway for isoprenoid precursor biosynthesis.
  Evidence for the pathway: by sequence model
